MNXR187950: reaction in the MetaNetX namespace

Reaction: UDP (MNXM1102128) + 1-(3,4-dihydroxyphenyl)-3-(3-C-glucosyl-2,4,6-trihydroxyphenyl)propane-1,3-dione (MNXM1364792) + 2 H(+) (MNXM1) = 2-(3,4-dihydroxyphenyl)-2,5,7-trihydroxy-2,3-dihydro-4H-chromen-4-one (MNXM114443) + UDP-alpha-D-glucose (MNXM1364019)
Mass and charge balanced.

The same reaction in each source database:
- ModelSEED rxn48354: UDP-glucose + 2-hydroxyeriodictyol = UDP + 1-(3,4-dihydroxyphenyl)-3-(3-C-glucosyl-2,4,6-trihydroxyphenyl)propane-1,3-dione
